Diphosphate (part 1 of 3)
KEGG compound C00013
Also called: Diphosphoric acid; Pyrophosphate; Pyrophosphoric acid; PPi

## Properties
Formula: H4P2O7
Exact mass: 177.9432
Mol weight: 177.98

## Reactions
Diphosphate + H2O <=> 2 Orthophosphate (R00004, EC 3.6.1.1)
2 GTP <=> Diphosphate + P1,P4-Bis(5'-guanosyl) tetraphosphate (R00012, EC 2.7.7.45)
ATP + H2O <=> AMP + Diphosphate (R00087, EC 3.6.1.8, 3.6.1.9)
ATP <=> 3',5'-Cyclic AMP + Diphosphate (R00089, EC 4.6.1.1)
ATP + Nicotinamide D-ribonucleotide <=> Diphosphate + NAD+ (R00137, EC 2.7.7.1, 2.7.7.18)
Triphosphate + H2O <=> Diphosphate + Orthophosphate (R00138, EC 3.6.1.25)
ATP + FMN <=> Diphosphate + FAD (R00161, EC 2.7.7.2)
Orthophosphate + Diphosphate + S-Adenosyl-L-methionine <=> ATP + L-Methionine + H2O (R00177, EC 2.5.1.6)
ATP + Deamino-NAD+ + Ammonia <=> AMP + Diphosphate + NAD+ (R00189, EC 6.3.1.5, 6.3.5.1)
AMP + Diphosphate <=> Adenine + 5-Phospho-alpha-D-ribose 1-diphosphate (R00190, EC 2.4.2.7, 2.4.2.8)
ATP + Pyruvate + Orthophosphate <=> AMP + Phosphoenolpyruvate + Diphosphate (R00206, EC 2.7.9.1)
ATP + Acetate + CoA <=> AMP + Diphosphate + Acetyl-CoA (R00235, EC 6.2.1.1)
ATP + Deamino-NAD+ + L-Glutamine + H2O <=> AMP + Diphosphate + NAD+ + L-Glutamate (R00257, EC 6.3.5.1)
UTP + D-Glucose 1-phosphate <=> Diphosphate + UDP-glucose (R00289, EC 2.7.7.64, 2.7.7.9)
ATP + Acetate <=> Diphosphate + Acetyl adenylate (R00316, EC 6.2.1.1)
Diphosphate + Acetate <=> Orthophosphate + Acetyl phosphate (R00320, EC 2.7.2.12)
Guanosine 3',5'-bis(diphosphate) + H2O <=> GDP + Diphosphate (R00336, EC 3.1.7.2)
Diphosphate + Oxaloacetate <=> Orthophosphate + Phosphoenolpyruvate + CO2 (R00346, EC 4.1.1.38)
dATP + DNA <=> Diphosphate + DNA (R00375, EC 2.7.7.7)
dGTP + DNA <=> Diphosphate + DNA (R00376, EC 2.7.7.7)
dCTP + DNA <=> Diphosphate + DNA (R00377, EC 2.7.7.7)
dTTP + DNA <=> Diphosphate + DNA (R00378, EC 2.7.7.7)
Deoxynucleoside triphosphate + DNA(n) <=> Diphosphate + DNA(n+1) (R00379, EC 2.7.7.31, 2.7.7.49)
ATP + DNA(n) + 5'-Phospho-DNA(m) <=> AMP + Diphosphate + DNA(n+m) (R00381, EC 6.5.1.1, 6.5.1.6)
ATP + Medium-chain fatty acid + CoA <=> AMP + Diphosphate + Medium-chain acyl-CoA (R00389, EC 6.2.1.2)
ATP + Long-chain fatty acid + CoA <=> AMP + Diphosphate + Long-chain acyl-CoA (R00390, EC 6.2.1.3)
UTP + N-Acetyl-alpha-D-glucosamine 1-phosphate <=> Diphosphate + UDP-N-acetyl-alpha-D-glucosamine (R00416, EC 2.7.7.23)
GTP + H2O <=> GMP + Diphosphate (R00426, EC 3.6.1.9, 3.6.1.8)
GTP <=> 3',5'-Cyclic GMP + Diphosphate (R00434, EC 4.6.1.1, 4.6.1.2)
ATP + RNA <=> Diphosphate + RNA (R00435, EC 2.7.7.19, 2.7.7.48)
ATP + RNA <=> AMP + Diphosphate + RNA(circular) (R00436, EC 6.5.1.3)
GTP + RNA <=> Diphosphate + RNA (R00441, EC 2.7.7.48, 2.7.7.6)
CTP + RNA <=> Diphosphate + RNA (R00442, EC 2.7.7.48, 2.7.7.6)
UTP + RNA <=> Diphosphate + RNA (R00443, EC 2.7.7.48, 2.7.7.52)
Nucleoside triphosphate + RNA <=> Diphosphate + RNA (R00444, EC 2.7.7.48, 2.7.7.6)
ATP + L-Aspartate + Ammonia <=> AMP + Diphosphate + L-Asparagine (R00483, EC 6.3.1.1, 6.3.5.4)
UTP + alpha-D-Galactose 1-phosphate <=> Diphosphate + UDP-alpha-D-galactose (R00502, EC 2.7.7.10, 2.7.7.64)
CTP + H2O <=> CMP + Diphosphate (R00515, EC 3.6.1.65, 3.6.1.9)
ATP + Sulfate <=> Diphosphate + Adenylyl sulfate (R00529, EC 2.7.7.4)
CTP <=> 3',5'-Cyclic CMP + Diphosphate (R00574, EC 4.6.1.6)
ATP + L-Aspartate + L-Glutamine + H2O <=> AMP + Diphosphate + L-Asparagine + L-Glutamate (R00578, EC 6.3.5.4)
Diphosphate + L-Serine <=> Orthophosphate + O-Phospho-L-serine (R00584, EC 2.7.1.80)
UTP + H2O <=> UMP + Diphosphate (R00662, EC 3.6.1.9, 3.6.1.-)
ATP + L-Phenylalanine + H2O <=> AMP + Diphosphate + D-Phenylalanine (R00686, EC 5.1.1.11)
2 trans,trans-Farnesyl diphosphate <=> Diphosphate + Presqualene diphosphate (R00702, EC 2.5.1.103, 2.5.1.21)
ITP + H2O <=> IMP + Diphosphate (R00720, EC 3.6.1.66, 3.6.1.8)
ATP + L-Tyrosine + L-Arginine <=> AMP + Diphosphate + Kyotorphin (R00735, EC 6.3.2.24)
Diphosphate + D-Fructose 6-phosphate <=> Orthophosphate + D-Fructose 1,6-bisphosphate (R00764, EC 2.7.1.90)
CTP + sn-Glycerol 3-phosphate <=> Diphosphate + CDP-glycerol (R00856, EC 2.7.7.39)
GTP + D-Mannose 1-phosphate <=> Diphosphate + GDP-mannose (R00885, EC 2.7.7.13)
ATP + Propanoate + CoA <=> AMP + Diphosphate + Propanoyl-CoA (R00925, EC 6.2.1.1, 6.2.1.17)
ATP + D-Glucose 1-phosphate <=> Diphosphate + ADP-glucose (R00948, EC 2.7.7.27)
GTP + D-Glucose 1-phosphate <=> Diphosphate + GDP-glucose (R00954, EC 2.7.7.34)
CTP + D-Glucose 1-phosphate <=> Diphosphate + CDP-glucose (R00956, EC 2.7.7.33)
UMP + Diphosphate <=> Uracil + 5-Phospho-alpha-D-ribose 1-diphosphate (R00966, EC 2.4.2.9)
ATP + Anthranilate + CoA <=> AMP + Diphosphate + Anthraniloyl-CoA (R00982, EC 6.2.1.32)
Diphosphate + Glycerol <=> Orthophosphate + sn-Glycerol 1-phosphate (R01044, EC 2.7.1.79)
1-(5-Phospho-D-ribosyl)-ATP + Diphosphate <=> ATP + 5-Phospho-alpha-D-ribose 1-diphosphate (R01071, EC 2.4.2.17)
5-Phosphoribosylamine + Diphosphate + L-Glutamate <=> L-Glutamine + 5-Phospho-alpha-D-ribose 1-diphosphate + H2O (R01072, EC 2.4.2.14)
N-(5-Phospho-D-ribosyl)anthranilate + Diphosphate <=> Anthranilate + 5-Phospho-alpha-D-ribose 1-diphosphate (R01073, EC 2.4.2.18)
ATP + Biotin <=> Diphosphate + Biotinyl-5'-AMP (R01074, EC 6.2.1.11, 6.3.4.10)
ATP + Biotin + CoA <=> AMP + Diphosphate + Biotinyl-CoA (R01075, EC 6.2.1.11)
CTP + N-Acetylneuraminate <=> Diphosphate + CMP-N-acetylneuraminate (R01117, EC 2.7.7.43)
Dimethylallyl diphosphate + tRNA adenine <=> Diphosphate + tRNA containing 6-isopentenyladenosine (R01122, EC 2.5.1.75)
IMP + Diphosphate <=> Hypoxanthine + 5-Phospho-alpha-D-ribose 1-diphosphate (R01132, EC 2.4.2.8)
ATP + Butanoic acid + CoA <=> AMP + Diphosphate + Butanoyl-CoA (R01176, EC 6.2.1.2)
GMP + Diphosphate <=> Guanine + 5-Phospho-alpha-D-ribose 1-diphosphate (R01229, EC 2.4.2.22, 2.4.2.8)
ATP + Xanthosine 5'-phosphate + Ammonia <=> AMP + Diphosphate + GMP (R01230, EC 6.3.5.2)
ATP + Xanthosine 5'-phosphate + L-Glutamine + H2O <=> AMP + Diphosphate + GMP + L-Glutamate (R01231, EC 6.3.5.2)
Nicotinamide D-ribonucleotide + Diphosphate <=> Nicotinamide + 5-Phospho-alpha-D-ribose 1-diphosphate (R01271, EC 2.4.2.12)
ATP + Hexadecanoic acid + CoA <=> AMP + Palmitoyl-CoA + Diphosphate (R01280, EC 6.2.1.3)
ATP + 4-Hydroxybenzoate + CoA <=> AMP + Diphosphate + 4-Hydroxybenzoyl-CoA (R01300, EC 6.2.1.27)
ATP + Propanoate <=> Diphosphate + Propionyladenylate (R01354, EC 6.2.1.1, 6.2.1.17)
ATP + Acetoacetate + CoA <=> AMP + Diphosphate + Acetoacetyl-CoA (R01357, EC 6.2.1.16)
UTP + D-Glucuronate 1-phosphate <=> Diphosphate + UDP-glucuronate (R01381, EC 2.7.7.44, 2.7.7.64)
ATP + Long-chain fatty acid + Acyl-carrier protein <=> AMP + Diphosphate + Long-chain acyl-[acyl-carrier protein] (R01406, EC 6.2.1.20)
ATP + Long-chain fatty acid + [Protein]-L-cysteine <=> AMP + Diphosphate + [Protein]-S-(long-chain-acyl)-L-cysteine (R01407, EC 6.2.1.19)
ATP + Benzoate + CoA <=> AMP + Diphosphate + Benzoyl-CoA (R01422, EC 6.2.1.25)
UTP + alpha-D-Xylose 1-phosphate <=> Diphosphate + UDP-D-xylose (R01471, EC 2.7.7.11, 2.7.7.64)
Aromatic aldehyde + AMP + Diphosphate + NADP+ <=> Aromatic acid + NADPH + ATP + H+ (R01490, EC 1.2.1.30)
ATP + 2,3-Dihydroxybenzoate <=> Diphosphate + (2,3-Dihydroxybenzoyl)adenylate (R01504, EC 6.2.1.71)
Nucleoside triphosphate + H2O <=> Nucleotide + Diphosphate (R01532, EC 3.6.1.9)
ATP + Oxalate + CoA <=> AMP + Diphosphate + Oxalyl-CoA (R01558, EC 6.2.1.8)
ATP + Arachidonate + CoA <=> AMP + Diphosphate + Arachidonyl-CoA (R01598, EC 6.2.1.15)
ATP + 4-Coumarate + CoA <=> AMP + Diphosphate + p-Coumaroyl-CoA (R01616, EC 6.2.1.12)
Dimethylallyl diphosphate + L-Tryptophan <=> Diphosphate + 4-(3-Methylbut-2-enyl)-L-tryptophan (R01657, EC 2.5.1.34)
Dimethylallyl diphosphate + Isopentenyl diphosphate <=> Diphosphate + Geranyl diphosphate (R01658, EC 2.5.1.1)
Dimethylallyl diphosphate + Isopentenyl diphosphate <=> Diphosphate + Neryl diphosphate (R01659, EC 2.5.1.142, 2.5.1.28)
dCTP + H2O <=> dCMP + Diphosphate (R01668, EC 3.6.1.12, 3.6.1.65)
Nicotinate + Glycine + ATP <=> Nicotinurate + AMP + Diphosphate (R01723)
Nicotinate D-ribonucleotide + Diphosphate + ADP + Orthophosphate <=> Nicotinate + 5-Phospho-alpha-D-ribose 1-diphosphate + ATP + H2O + H+ (R01724, EC 6.3.4.21)
CTP + Phosphatidate <=> Diphosphate + CDP-diacylglycerol (R01799, EC 2.7.7.41)
dGTP + H2O <=> dGMP + Diphosphate (R01855, EC 3.6.1.-)
Orotidine 5'-phosphate + Diphosphate <=> Orotate + 5-Phospho-alpha-D-ribose 1-diphosphate (R01870, EC 2.4.2.10)
CTP + Choline phosphate <=> Diphosphate + CDP-choline (R01890, EC 2.7.7.15)
ATP + Caffeate + CoA <=> AMP + Diphosphate + Caffeoyl-CoA (R01943, EC 6.2.1.12)
GTP + L-Fucose 1-phosphate <=> Diphosphate + GDP-L-fucose (R01951, EC 2.7.7.30)
ATP + L-Citrulline + L-Aspartate <=> AMP + Diphosphate + N-(L-Arginino)succinate (R01954, EC 6.3.4.5)
Geranyl diphosphate + Isopentenyl diphosphate <=> Diphosphate + trans,trans-Farnesyl diphosphate (R02003, EC 2.5.1.10)
Geranyl diphosphate + H2O <=> (-)-endo-Fenchol + Diphosphate (R02004, EC 4.2.3.10)
Geranyl diphosphate + H2O <=> Sabinene hydrate + Diphosphate (R02006, EC 4.2.3.11)
Geranyl diphosphate <=> Myrcene + Diphosphate (R02009, EC 4.2.3.15)
Geranyl diphosphate <=> Terpinolene + Diphosphate (R02010, EC 4.2.3.113)
Geranyl diphosphate <=> Camphene + Diphosphate (R02011, EC 4.2.3.-)
Geranyl diphosphate <=> (S)-Limonene + Diphosphate (R02013, EC 4.2.3.16)
CTP + Ethanolamine phosphate <=> Diphosphate + CDP-ethanolamine (R02038, EC 2.7.7.14)
trans,trans-Farnesyl diphosphate + Isopentenyl diphosphate <=> Diphosphate + Geranylgeranyl diphosphate (R02061, EC 2.5.1.29)
Geranylgeranyl diphosphate <=> Casbene + Diphosphate (R02064, EC 4.2.3.8)
2 Geranylgeranyl diphosphate <=> Diphosphate + Prephytoene diphosphate (R02065, EC 2.5.1.148, 2.5.1.32)
Diphosphate + beta-D-Fructose 6-phosphate <=> Orthophosphate + beta-D-Fructose 1,6-bisphosphate (R02073, EC 2.7.1.90)
dUTP + H2O <=> dUMP + Diphosphate (R02100, EC 3.6.1.23, 3.6.1.-)
Xanthosine 5'-phosphate + Diphosphate <=> Xanthine + 5-Phospho-alpha-D-ribose 1-diphosphate (R02142, EC 2.4.2.22, 2.4.2.8)
ATP + Ferulate + CoA <=> AMP + Diphosphate + Feruloyl-CoA (R02194, EC 6.2.1.12)
ATP + Sinapate + CoA <=> AMP + Diphosphate + Sinapoyl-CoA (R02221, EC 6.2.1.12)
ATP + Streptomycin <=> Diphosphate + 3''-Adenylylstreptomycin (R02226, EC 2.7.7.47)
ATP + trans-Cinnamate + CoA <=> AMP + Diphosphate + Cinnamoyl-CoA (R02255, EC 6.2.1.12)
trans,trans-Farnesyl diphosphate <=> Pentalenene + Diphosphate (R02305, EC 4.2.3.7)
trans,trans-Farnesyl diphosphate <=> Trichodiene + Diphosphate (R02306, EC 4.2.3.6)
trans,trans-Farnesyl diphosphate <=> Aristolochene + Diphosphate (R02307, EC 4.2.3.9)
trans,trans-Farnesyl diphosphate <=> delta-Cadinene + Diphosphate (R02311, EC 4.2.3.13)
dTTP + D-Glucose 1-phosphate <=> Diphosphate + dTDP-glucose (R02328, EC 2.7.7.24)
dTTP + alpha-D-Galactose 1-phosphate <=> Diphosphate + dTDP-galactose (R02329, EC 2.7.7.32)
Nucleoside triphosphate + Gentamicin <=> Diphosphate + 2''-Nucleotidylgentamicin (R02432, EC 2.7.7.46)
ATP + (R)-Pantoate + beta-Alanine <=> AMP + Diphosphate + Pantothenate (R02473, EC 6.3.2.1)
ATP + Phenylacetic acid + CoA <=> AMP + Diphosphate + Phenylacetyl-CoA (R02539, EC 6.2.1.30)
CTP + N-Trimethyl-2-aminoethylphosphonate <=> Diphosphate + CMP-N-trimethyl-2-aminoethylphosphonate (R02590, EC 2.7.7.15)
CTP + N-Acylneuraminate <=> Diphosphate + CMP-N-acylneuraminate (R02599, EC 2.7.7.43)
UDP-D-galacturonate + Diphosphate <=> 1-Phospho-alpha-D-galacturonate + UTP (R02634, EC 2.7.7.-)
ATP + 4-Hydroxyphenylacetate + CoA <=> AMP + Diphosphate + 4-Hydroxyphenylacetyl-CoA (R02699, EC 6.2.1.-)
ATP + 4-Methylene-L-glutamate + Ammonia <=> AMP + Diphosphate + 4-Methylene-L-glutamine (R02711, EC 6.3.1.7)
ATP + D-Alanine + Poly(ribitol phosphate) <=> AMP + Diphosphate + O-D-Alanyl-poly(ribitol phosphate) (R02718, EC 6.1.1.13)
XTP + H2O <=> Xanthosine 5'-phosphate + Diphosphate (R02720, EC 3.6.1.66, 3.6.1.-)
ATP + Cholic acid + CoA <=> AMP + Diphosphate + Choloyl-CoA (R02794, EC 6.2.1.7)
Presqualene diphosphate + NADPH + H+ <=> Diphosphate + Squalene + NADP+ (R02872, EC 1.3.1.96, 2.5.1.21)
ATP + L-Tyrosine + tRNA(Tyr) <=> AMP + Diphosphate + L-Tyrosyl-tRNA(Tyr) (R02918, EC 6.1.1.1)
CTP + D-Ribitol 5-phosphate <=> Diphosphate + CDP-ribitol (R02921, EC 2.7.7.40)
Tryptophan + Dimethylallyl diphosphate <=> Dimethylallyltryptophan + Diphosphate (R02943, EC 2.5.1.34)
ATP + 2-Furoate + CoA <=> AMP + Diphosphate + 2-Furoyl-CoA (R02986, EC 6.2.1.31)
ATP + Nicotinate D-ribonucleotide <=> Diphosphate + Deamino-NAD+ (R03005, EC 2.7.7.1, 2.7.7.18)
Monoterpenyl diphosphate + H2O <=> Monoterpenol + Diphosphate (R03016, EC 3.1.7.3)
ATP + Pantetheine 4'-phosphate <=> Diphosphate + Dephospho-CoA (R03035, EC 2.7.7.3)
ATP + L-Alanine + tRNA(Ala) <=> AMP + Diphosphate + L-Alanyl-tRNA (R03038, EC 6.1.1.7)
6-Hydroxymethyl-7,8-dihydropterin diphosphate + 4-Aminobenzoate <=> Diphosphate + Dihydropteroate (R03067, EC 2.5.1.15)
UTP + beta-L-Arabinose 1-phosphate <=> Diphosphate + UDP-L-arabinose (R03077, EC 2.7.7.64)
L-2-Aminoadipate + ATP <=> L-2-Aminoadipate adenylate + Diphosphate (R03098, EC 1.2.1.95)
Nucleoside triphosphate + alpha-D-Aldose 1-phosphate <=> Diphosphate + NDP-hexose (R03149, EC 2.7.7.28)
ATP + Pimelate + CoA <=> AMP + Diphosphate + Pimeloyl-CoA (R03209, EC 6.2.1.14)
4-Amino-5-hydroxymethyl-2-methylpyrimidine diphosphate + 4-Methyl-5-(2-phosphooxyethyl)thiazole <=> Diphosphate + Thiamin monophosphate (R03223, EC 2.5.1.3)
GTP + alpha-D-Hexose 1-phosphate <=> Diphosphate + GDPhexose (R03318, EC 2.7.7.28)
Nicotinate D-ribonucleotide + Diphosphate + CO2 <=> Quinolinate + 5-Phospho-alpha-D-ribose 1-diphosphate (R03348, EC 2.4.2.19)
CTP + 3-Deoxy-D-manno-octulosonate <=> Diphosphate + CMP-3-deoxy-D-manno-octulosonate (R03351, EC 2.7.7.38)
CTP + N-Methylethanolamine phosphate <=> Diphosphate + CDP-N-methylethanolamine (R03375, EC 2.7.7.57)
Methylmalonate + CoA + ATP <=> (R)-Methylmalonyl-CoA + AMP + Diphosphate (R03383, EC 6.2.1.-)
ATP + [L-Glutamate:ammonia ligase (ADP-forming)] <=> Diphosphate + Adenylyl-[L-glutamate:ammonia ligase (ADP-forming)] (R03473, EC 2.7.7.42)
dITP + H2O <=> 2'-Deoxyinosine 5'-phosphate + Diphosphate (R03531, EC 3.6.1.66)
Prenyl diphosphate + H2O <=> Prenol + Diphosphate (R03541, EC 3.1.7.1)
ATP + Peptide diphthine + Ammonia + H+ <=> AMP + Diphosphate + Peptide diphthamide (R03613, EC 6.3.1.14)
ATP + Phytanate + CoA <=> AMP + Diphosphate + Phytanoyl-CoA (R03631, EC 6.2.1.24)
ATP + L-Arginine + tRNA(Arg) <=> AMP + Diphosphate + L-Arginyl-tRNA(Arg) (R03646, EC 6.1.1.19)
ATP + L-Aspartate + tRNA(Asn) <=> AMP + Diphosphate + L-Aspartyl-tRNA(Asn) (R03647, EC 6.1.1.23)
ATP + L-Asparagine + tRNA(Asn) <=> AMP + Diphosphate + L-Asparaginyl-tRNA(Asn) (R03648, EC 6.1.1.22)
ATP + L-Cysteine + tRNA(Cys) <=> AMP + Diphosphate + L-Cysteinyl-tRNA(Cys) (R03650, EC 6.1.1.16)
ATP + L-Glutamate + tRNA(Gln) <=> AMP + Diphosphate + L-Glutamyl-tRNA(Gln) (R03651, EC 6.1.1.24)
ATP + L-Glutamine + tRNA(Gln) <=> AMP + Diphosphate + Glutaminyl-tRNA (R03652, EC 6.1.1.18)
ATP + Glycine + tRNA(Gly) <=> AMP + Diphosphate + Glycyl-tRNA(Gly) (R03654, EC 6.1.1.14)
ATP + L-Histidine + tRNA(His) <=> AMP + Diphosphate + L-Histidyl-tRNA(His) (R03655, EC 6.1.1.21)
ATP + L-Isoleucine + tRNA(Ile) <=> AMP + Diphosphate + L-Isoleucyl-tRNA(Ile) (R03656, EC 6.1.1.5)
ATP + L-Leucine + tRNA(Leu) <=> AMP + Diphosphate + L-Leucyl-tRNA (R03657, EC 6.1.1.4)
ATP + L-Lysine + tRNA(Lys) <=> AMP + Diphosphate + L-Lysyl-tRNA (R03658, EC 6.1.1.6)
ATP + L-Methionine + tRNA(Met) <=> AMP + Diphosphate + L-Methionyl-tRNA (R03659, EC 6.1.1.10)
ATP + L-Phenylalanine + tRNA(Phe) <=> AMP + Diphosphate + L-Phenylalanyl-tRNA(Phe) (R03660, EC 6.1.1.20)
ATP + L-Proline + tRNA(Pro) <=> AMP + Diphosphate + L-Prolyl-tRNA(Pro) (R03661, EC 6.1.1.15)
ATP + L-Serine + tRNA(Ser) <=> AMP + Diphosphate + L-Seryl-tRNA(Ser) (R03662, EC 6.1.1.11)
ATP + L-Threonine + tRNA(Thr) <=> AMP + Diphosphate + L-Threonyl-tRNA(Thr) (R03663, EC 6.1.1.3)
ATP + L-Tryptophan + tRNA(Trp) <=> AMP + Diphosphate + L-Tryptophanyl-tRNA(Trp) (R03664, EC 6.1.1.2)
ATP + L-Valine + tRNA(Val) <=> AMP + Diphosphate + L-Valyl-tRNA(Val) (R03665, EC 6.1.1.9)
Diphosphate + N-D-Ribosylpurine <=> Orthophosphate + Purine mononucleotide (R03699, EC 2.7.1.143)
2 Dimethylallyl diphosphate + Aspulvinone E <=> 2 Diphosphate + Aspulvinone H (R03799, EC 2.5.1.35)
GTP + (5')ppPur-mRNA <=> Diphosphate + G(5')pppPur-mRNA (R03828, EC 2.7.7.50)
ATP + Ubiquitin + Protein lysine <=> AMP + Diphosphate + Protein N-ubiquityllysine (R03876)
n Isopentenyl diphosphate <=> cis-1,4-Polyisoprene + n Diphosphate (R03917, EC 2.5.1.20)
ATP + 4-Chlorobenzoate + CoA <=> AMP + Diphosphate + 4-Chlorobenzoyl-CoA (R03932, EC 6.2.1.33)
ATP + 2-Succinylbenzoate + CoA <=> AMP + Diphosphate + 2-Succinylbenzoyl-CoA (R04030, EC 6.2.1.26)
1-(5-Phospho-D-ribosyl)-ATP + H2O <=> Phosphoribosyl-AMP + Diphosphate (R04035, EC 3.6.1.31)
Photinus luciferin + Oxygen + ATP <=> Oxidized Photinus luciferin + hn + AMP + Diphosphate + CO2 (R04036, EC 1.13.12.7)
Dimethylallyl diphosphate + AMP <=> Diphosphate + N6-(delta2-Isopentenyl)-adenosine 5'-monophosphate (R04038, EC 2.5.1.27)
ATP + Imidazole-4-acetate + 5-Phospho-alpha-D-ribose 1-diphosphate + H2O <=> ADP + Orthophosphate + 1-(5-Phosphoribosyl)imidazole-4-acetate + Diphosphate (R04068, EC 6.3.4.8)
ATP + alpha,omega-Dicarboxylic acid + CoA <=> AMP + Diphosphate + omega-Carboxyacyl-CoA (R04157, EC 6.2.1.23)
Geranylgeranyl diphosphate + sn-Glycerol 1-phosphate <=> Diphosphate + 3-(O-Geranylgeranyl)-sn-glycerol 1-phosphate (R04158, EC 2.5.1.41)
CTP + N-Glycoloyl-neuraminate <=> Diphosphate + CMP-N-glycoloylneuraminate (R04215, EC 2.7.7.43)
Prephytoene diphosphate <=> Diphosphate + 15-cis-Phytoene (R04218, EC 2.5.1.32)
ATP + D-4'-Phosphopantothenate + L-Cysteine <=> AMP + Diphosphate + (R)-4'-Phosphopantothenoyl-L-cysteine (R04230, EC 6.3.2.51)
CTP + D-4'-Phosphopantothenate + L-Cysteine <=> CMP + Diphosphate + (R)-4'-Phosphopantothenoyl-L-cysteine (R04231, EC 6.3.2.5)
CTP + 2-Aminoethylphosphonate <=> Diphosphate + CMP-2-aminoethylphosphonate (R04247, EC 2.7.7.107, 2.7.7.14)
ATP + RNA 3'-terminal-phosphate <=> AMP + Diphosphate + RNA terminal-2',3'-cyclic-phosphate (R04274, EC 6.5.1.4)
Diphosphate + Microsomal-membrane protein <=> Orthophosphate + O-Phospho-microsomal-membrane protein (R04312, EC 2.7.99.1)
2,4-Dioxotetrahydropyrimidine D-ribonucleotide + Diphosphate <=> 5,6-Dihydrouracil + 5-Phospho-alpha-D-ribose 1-diphosphate (R04346, EC 2.4.2.20)
1-(5'-Phosphoribosyl)-5-amino-4-imidazolecarboxamide + Diphosphate <=> 5-Amino-4-imidazolecarboxyamide + 5-Phospho-alpha-D-ribose 1-diphosphate (R04378, EC 2.4.2.7)
ATP + Acetate + Holo-[citrate (pro-3S)-lyase] <=> AMP + Diphosphate + Acetyl-[citrate (pro-3S)-lyase] (R04449, EC 6.2.1.22)
ATP + 3alpha,7alpha-Dihydroxy-5beta-cholestanate + CoA <=> AMP + Diphosphate + 3alpha,7alpha-Dihydroxy-5beta-cholestanoyl-CoA (R04507, EC 6.2.1.28, 6.2.1.7)
Geranylgeranyl diphosphate + 3-(O-Geranylgeranyl)-sn-glycerol 1-phosphate <=> Diphosphate + 2,3-Bis-(O-geranylgeranyl)-sn-glycerol 1-phosphate (R04520, EC 2.5.1.42)
ATP + Biotin + Apo-[acetyl-CoA:carbon-dioxide ligase (ADP-forming)] <=> AMP + Diphosphate + [Acetyl-CoA:carbon-dioxide ligase (ADP-forming)] (R04562, EC 6.3.4.15)
ATP + Biotin + Apo-[methylmalonyl-CoA:pyruvate carboxytransferase] <=> AMP + Diphosphate + [Methylmalonyl-CoA:pyruvate carboxytransferase] (R04563, EC 6.3.4.9)
ATP + 3alpha,7alpha,12alpha-Trihydroxy-5beta-cholestanoate + CoA <=> AMP + Diphosphate + 3alpha,7alpha,12alpha-Trihydroxy-5beta-cholestanoyl-CoA (R04580, EC 6.2.1.7)
ATP + Biotin + Apo-[propionyl-CoA:carbon-dioxide ligase (ADP-forming)] <=> AMP + Diphosphate + [Propionyl-CoA:carbon-dioxide ligase (ADP-forming)] (R04582, EC 6.3.4.10)
ATP + Biotin + Apo-[3-methylcrotonoyl-CoA:carbon-dioxide ligase (ADP-forming)] <=> AMP + Diphosphate + [3-Methylcrotonoyl-CoA:carbon-dioxide ligase (ADP-forming)] (R04604, EC 6.3.4.11)
7,8-Dihydroneopterin 3'-triphosphate + H2O <=> Dihydroneopterin phosphate + Diphosphate (R04638, EC 3.6.1.67)
UTP + [Protein-PII] <=> Diphosphate + Uridylyl-[protein-PII] (R04733, EC 2.7.7.59)
ATP + L-Selenomethionine + H2O <=> Orthophosphate + Diphosphate + Se-Adenosylselenomethionine (R04771, EC 2.5.1.6)
ATP + L-Selenomethionine + tRNA(Met) <=> AMP + Diphosphate + Selenomethionyl-tRNA(Met) (R04773, EC 6.1.1.10)
Phytyl diphosphate + Chlorophyllide <=> Bacteriopheophytin + Magnesium cation + Diphosphate (R04795)
L-2-Aminoadipate + L-Valine + L-Cysteine + 3 ATP + H2O <=> delta-(L-2-Aminoadipyl)-L-cysteinyl-D-valine + 3 AMP + 3 Diphosphate (R04870, EC 6.3.2.26)
ATP + Selenate <=> Diphosphate + Adenylyl selenate (R04929, EC 2.7.7.4)
all-trans-Polyprenyl diphosphate + 4-Hydroxybenzoate <=> 4-Hydroxy-3-polyprenylbenzoate + Diphosphate (R05000, EC 2.5.1.39)
ent-Copalyl diphosphate <=> ent-Kaurene + Diphosphate (R05092, EC 4.2.3.19)
n ATP + Calmodulin + n Ubiquitin <=> n AMP + n Diphosphate + (Ubiquitin)n-calmodulin (R05193)
Adenosyl cobinamide phosphate + GTP <=> Adenosine-GDP-cobinamide + Diphosphate (R05222, EC 2.7.7.62)
CoA + ATP + 2,4-Dichlorobenzoate <=> Diphosphate + 2,4-Dichlorobenzoyl-CoA + AMP (R05451, EC 6.2.1.-)
3-Oxo-3-phenylpropanoate + CoA + ATP <=> Diphosphate + Benzoylacetyl-CoA + AMP (R05452, EC 6.2.1.-)
L-N2-(2-Carboxyethyl)arginine + ATP <=> Deoxyguanidinoproclavaminic acid + AMP + Diphosphate (R05467, EC 6.3.3.4)
3-(2-Hydroxyphenyl)propanoate + ATP + CoA + FAD + NAD+ <=> Salicylate + AMP + Diphosphate + FADH2 + Acetyl-CoA + NADH + H+ (R05537)
trans,trans-Farnesyl diphosphate + Isopentenyl diphosphate <=> trans,trans,cis-Geranylgeranyl diphosphate + Diphosphate (R05555, EC 2.5.1.-)
trans,trans-Farnesyl diphosphate + n Isopentenyl diphosphate <=> ditrans,polycis-Polyprenyl diphosphate + n Diphosphate (R05556, EC 2.5.1.87)
tRNA(Asp) + L-Aspartate + ATP <=> L-Aspartyl-tRNA(Asp) + Diphosphate + AMP (R05577, EC 6.1.1.12, 6.1.1.23)
tRNA(Glu) + L-Glutamate + ATP <=> L-Glutamyl-tRNA(Glu) + Diphosphate + AMP (R05578, EC 6.1.1.17, 6.1.1.24)
all-trans-Octaprenyl diphosphate + Diphosphate <=> all-trans-Heptaprenyl diphosphate + Isopentenyl diphosphate (R05611, EC 2.5.1.-)
all-trans-Hexaprenyl diphosphate + Isopentenyl diphosphate <=> all-trans-Heptaprenyl diphosphate + Diphosphate (R05612, EC 2.5.1.-)
all-trans-Pentaprenyl diphosphate + Isopentenyl diphosphate <=> all-trans-Hexaprenyl diphosphate + Diphosphate (R05613, EC 2.5.1.-)
all-trans-Octaprenyl diphosphate + 4-Hydroxybenzoate <=> 3-Octaprenyl-4-hydroxybenzoate + Diphosphate (R05615, EC 2.5.1.39)
all-trans-Hexaprenyl diphosphate + 4-Hydroxybenzoate <=> 3-Hexaprenyl-4-hydroxybenzoate + Diphosphate (R05616, EC 2.5.1.39)
Cyclohexane-1-carboxylate + CoA + ATP <=> Cyclohexane-1-carbonyl-CoA + AMP + Diphosphate (R05620, EC 6.2.1.-)
2-C-Methyl-D-erythritol 4-phosphate + CTP <=> 4-(Cytidine 5'-diphospho)-2-C-methyl-D-erythritol + Diphosphate (R05633, EC 2.7.7.60)
ATP + D-glycero-beta-D-manno-Heptose 1-phosphate <=> Diphosphate + ADP-D-glycero-beta-D-manno-heptose (R05644, EC 2.7.7.70)
3'-Keto-3'-deoxy-ATP <=> 3'-Keto-3'-deoxy-AMP + Diphosphate (R05669, EC 3.-.-.-)
Geranyl diphosphate <=> (-)-alpha-Pinene + Diphosphate (R05765, EC 4.2.3.119)
Geranyl diphosphate <=> (-)-beta-Pinene + Diphosphate (R05766, EC 4.2.3.120)
Geranyl diphosphate <=> (R)-Limonene + Diphosphate (R06120, EC 4.2.3.20)
2 trans,trans-Farnesyl diphosphate + NADPH + H+ <=> Squalene + 2 Diphosphate + NADP+ (R06223, EC 2.5.1.21)
Chlorophyllide + Phytyl diphosphate <=> Chlorophyll a + Diphosphate (R06284, EC 2.5.1.62)
Copalyl diphosphate <=> Pimaradiene + Diphosphate (R06299, EC 4.2.3.147)
Copalyl diphosphate <=> (-)-Abietadiene + Diphosphate (R06301, EC 4.2.3.18)
Copalyl diphosphate <=> Levopimaradiene + Diphosphate (R06302, EC 4.2.3.32)
Copalyl diphosphate <=> Neoabietadiene + Diphosphate (R06303, EC 4.2.3.132)
Copalyl diphosphate <=> Palustradiene + Diphosphate (R06304, EC 4.2.3.32)
Geranylgeranyl diphosphate <=> Taxa-4(5),11(12)-diene + Diphosphate (R06305, EC 4.2.3.17)
9alpha-Copalyl diphosphate + H2O <=> Aphidicolan-16beta-ol + Diphosphate (R06313, EC 4.2.3.42)
Perillic acid + CoA + ATP <=> Perillyl-CoA + H2O + AMP + Diphosphate (R06368, EC 6.2.1.-)
cis-2-Methyl-5-isopropylhexa-2,5-dienoic acid + ATP + CoA <=> cis-2-Methyl-5-isopropylhexa-2,5-dienoyl-CoA + AMP + Diphosphate (R06409, EC 6.2.1.-)
trans-2-Methyl-5-isopropylhexa-2,5-dienoic acid + ATP + CoA <=> trans-2-Methyl-5-isopropylhexa-2,5-dienoyl-CoA + AMP + Diphosphate (R06410, EC 6.2.1.-)
Geranyl diphosphate + H2O <=> (-)-alpha-Terpineol + Diphosphate (R06421, EC 4.2.3.108, 4.2.3.111)
trans,trans-Farnesyl diphosphate + 8 Isopentenyl diphosphate <=> di-trans,poly-cis-Undecaprenyl diphosphate + 8 Diphosphate (R06447, EC 2.5.1.31)
(3R)-3-Isopropenyl-6-oxoheptanoate + CoA + ATP <=> (3R)-3-Isopropenyl-6-oxoheptanoyl-CoA + H2O + AMP + Diphosphate (R06515, EC 6.2.1.-)
trans,trans-Farnesyl diphosphate <=> Vetispiradiene + Diphosphate (R06523, EC 4.2.3.21)
5-Hydroxyferulic acid + CoA + ATP <=> 5-Hydroxyferuloyl-CoA + AMP + Diphosphate (R06583, EC 6.2.1.12)
L-Proline + Peptidyl-carrier protein + ATP <=> L-Prolyl-[pcp] + AMP + Diphosphate (R06746, EC 6.2.1.53)
L-Tyrosine + Peptidyl-carrier protein + ATP <=> L-Tyrosyl-[pcp] + AMP + Diphosphate (R06751)
3-(4-Hydroxyphenyl)pyruvate + Dimethylallyl diphosphate <=> 3-Dimethylallyl-4-hydroxyphenylpyruvate + Diphosphate (R06757, EC 2.5.1.111)
3-Methylpyrrole-2,4-dicarboxylic acid + 3-Amino-4,7-dihydroxycoumarin + ATP <=> 5-[[(4,7-Dihydroxy-2-oxo-2H-1-benzopyran-3-yl)amino]carbonyl]-4-methyl-1H-pyrrole-3-carboxylate + AMP + Diphosphate (R06777)
5-[[(4,7-Dihydroxy-2-oxo-2H-1-benzopyran-3-yl)amino]carbonyl]-4-methyl-1H-pyrrole-3-carboxylate + 3-Amino-4,7-dihydroxycoumarin + ATP + 2 S-Adenosyl-L-methionine <=> Coumermic acid + AMP + Diphosphate + 2 S-Adenosyl-L-homocysteine (R06778)
Adipate + CoA + ATP <=> Adipyl-CoA + AMP + Diphosphate (R06944, EC 6.2.1.-)
all-trans-Octaprenyl diphosphate + Isopentenyl diphosphate <=> Diphosphate + all-trans-Nonaprenyl diphosphate (R07267, EC 2.5.1.-)
di-trans,poly-cis-Decaprenyl diphosphate + Isopentenyl diphosphate <=> Diphosphate + di-trans,poly-cis-Undecaprenyl diphosphate (R07269, EC 2.5.1.-)
Prephytoene diphosphate <=> all-trans-Phytoene + Diphosphate (R07270, EC 2.5.1.32)
Dimethylallyl diphosphate + 3,6,9-Trihydroxypterocarpan <=> Diphosphate + Glyceocarpin (R07271, EC 2.5.1.36)
Dimethylallyl diphosphate + 3,6,9-Trihydroxypterocarpan <=> Diphosphate + 4-Glyceollidin (R07272, EC 2.5.1.36)
all-trans-Nonaprenyl diphosphate + 4-Hydroxybenzoate <=> Diphosphate + 3-Nonaprenyl-4-hydroxybenzoate (R07273, EC 2.5.1.39)
dCTP + 2 H2O <=> dUMP + Diphosphate + Ammonia (R07307, EC 3.5.4.30)
ATP + Acid + Acyl-carrier protein <=> AMP + Diphosphate + Acyl-[acyl-carrier protein] (R07325, EC 6.2.1.-)
Heme + H2O + trans,trans-Farnesyl diphosphate <=> Heme O + Diphosphate (R07411, EC 2.5.1.141)
ATP + N-Methylanthranilate + CoA <=> AMP + Diphosphate + N-Methylanthraniloyl-CoA (R07416, EC 6.2.1.32)
Sulfur-carrier protein + ATP <=> Adenylyl-[sulfur-carrier protein] + Diphosphate (R07459, EC 2.7.7.73, 2.7.7.80)
Geranylgeranyl diphosphate + Isopentenyl diphosphate <=> all-trans-Pentaprenyl diphosphate + Diphosphate (R07475, EC 2.5.1.81)
Phytyl diphosphate + Homogentisate <=> 2-Methyl-6-phytylquinol + Diphosphate + CO2 (R07500, EC 2.5.1.115)
trans,trans-Farnesyl diphosphate <=> Amorpha-4,11-diene + Diphosphate (R07630, EC 4.2.3.24)
Geranyl diphosphate + H2O <=> (+)-Linalool + Diphosphate (R07631, EC 4.2.3.25)
Geranyl diphosphate + H2O <=> (-)-Linalool + Diphosphate (R07632, EC 4.2.3.26)
ATP + RNA(n) + RNA(m) <=> AMP + Diphosphate + RNA(n+m) (R07640, EC 6.5.1.3)
6 ATP + 3 2,3-Dihydroxybenzoate + 3 L-Serine <=> Enterochelin + 6 AMP + 6 Diphosphate (R07644, EC 6.3.2.14)
ATP + L-Lysine + tRNA(Pyl) <=> AMP + Diphosphate + L-Lysyl-tRNA(Pyl) (R07646)
trans,trans-Farnesyl diphosphate + H2O <=> (1E,4S,5E,7R)-Germacra-1(10),5-dien-11-ol + Diphosphate (R07647, EC 4.2.3.22)
trans,trans-Farnesyl diphosphate <=> (-)-Germacrene D + Diphosphate (R07648, EC 4.2.3.75)
trans,trans-Farnesyl diphosphate <=> (+)-Germacrene A + Diphosphate (R07649, EC 4.2.3.23)
2 trans,trans-Farnesyl diphosphate <=> 4,4'-Diapophytoene + 2 Diphosphate (R07652, EC 2.5.1.96)
ATP + (R)-Lipoate <=> Diphosphate + Lipoyl-AMP (R07770, EC 6.3.1.20)
trans,trans-Farnesyl diphosphate <=> (+)-epi-Isozizaene + Diphosphate (R07830, EC 4.2.3.37)
ATP + (9S,13S,15Z)-12-Oxo-10,11-dihydrophyto-15-enoate + CoA <=> AMP + Diphosphate + OPC8-CoA (R07887, EC 6.2.1.-)
